CTSB
Type: protein
Organism: Homo sapiens
Identifier: P07858
Protein name: Cathepsin B

Targets:
CTSB up-regulates the activity of S (Spike glycoprotein, Severe acute respiratory syndrome coronavirus 2) by cleavage. PMID 32142651
CTSB destabilizes BGLAP by cleavage at Gly58, Arg95. PMID 9076588